Reaction: ADP-alpha-D-glucose (MNXM1105977) [side 1] = ADP-alpha-D-glucose (MNXM1105977) [side 2]
Mass and charge balanced. Transport between compartments.
Compounds:
- ADP-alpha-D-glucose (MNXM1105977; chebi:57498), C16H23N5O15P2, charge -2, SMILES NC1=NC=NC2=C1N=CN2[C@@H]1O[C@H](COP(=O)([O-])OP(=O)([O-])O[C@H]2O[C@H](CO)[C@@H](O)[C@H](O)[C@H]2O)[C@@H](O)[C@H]1O

The same reaction in each source database:
- ModelSEED: ADPglucose [outside] = ADPglucose [inside]
- ModelSEED: ADPglucose [inside] = ADPglucose [outside]
- VMH: ADP alpha-D-glucoside(2-) [cytosol] => ADP alpha-D-glucoside(2-) [extracellular]

Names: TRANS-RXNBWI-115630.ce.maizeexp.ADP-D-GLUCOSE_ADP-D-GLUCOSE; TRANS-RXNBWI-115630.cg.maizeexp.ADP-D-GLUCOSE_ADP-D-GLUCOSE

Source identifiers: ModelSEED rxn29892, ModelSEED rxn38763, VMH HMR_9183
MetaNetX MNXR179074
